# Phosfolan
KEGG compound C19011

## Properties
* Formula: C7H14NO3PS2
* Exact mass: 255.0153
* Mol weight: 255.30

## Classification
* Pesticides > Obsolete pesticides > Insecticides > Organophosphorus insecticides

## Cross-references
* CAS: 947-02-4
* PubChem: 124489683
* ChEBI: 82145
